# diglucosyl diacylglycerol synthase (1,2-linking)
EC 2.4.1.208
Class: Transferases > Glycosyltransferases > Hexosyltransferases
Systematic name: UDP-alpha-D-glucose:1,2-diacyl-3-O-(alpha-D-glucopyranosyl)-sn-glycerol 2-glucosyltransferase
Also called: monoglucosyl diacylglycerol (1->2) glucosyltransferase; MGlcDAG (1->2) glucosyltransferase; DGlcDAG synthase (ambiguous); UDP-glucose:1,2-diacyl-3-O-(alpha-D-glucopyranosyl)-sn-glycerol (1->2) glucosyltransferase; diglucosyl diacylglycerol synthase

Reaction:
UDP-alpha-D-glucose + 1,2-diacyl-3-O-(alpha-D-glucopyranosyl)-sn-glycerol = 1,2-diacyl-3-O-[alpha-D-glucopyranosyl-(1->2)-O-alpha-D-glucopyranosyl]-sn-glycerol + UDP

Reactions in KEGG:
UDP-glucose + 1,2-Diacyl-3-alpha-D-glucosyl-sn-glycerol <=> UDP + alpha-Kojibiosyldiacylglycerol (R05164)

Substrates:
UDP-alpha-D-glucose; 1,2-diacyl-3-O-(alpha-D-glucopyranosyl)-sn-glycerol

Products:
1,2-diacyl-3-O-[alpha-D-glucopyranosyl-(1->2)-O-alpha-D-glucopyranosyl]-sn-glycerol; UDP

Pathways:
Glycerolipid metabolism (map00561)
Metabolic pathways (map01100)

Comment:
The enzyme from Acholeplasma laidlawii requires Mg2+.

Orthologs:
1,2-diacylglycerol-3-alpha-glucose alpha-1,2-glucosyltransferase (dgs, bgsA, K13677)

History:
EC 2.4.1.208 created 1999, modified 2014

References:
Karlsson OP et al. Correlation between bilayer lipid dynamics and activity of the diglucosyldiacylglycerol synthase from Acholeplasma laidlawii membranes. Biochemistry 35:10094-102 (1996) PMID:8756472
